# tRNA containing 5-methylcytosine
KEGG compound C04155

[Properties]
- Formula: C10H16N3O8P(C5H8O6PR)n(C5H8O6PR)n

[Reactions]
- S-Adenosyl-L-methionine + tRNA cytosine <=> S-Adenosyl-L-homocysteine + tRNA containing 5-methylcytosine (R00595, EC 2.1.1.202, 2.1.1.203)

[Comment]
- Generic compound in reaction hierarchy

[Cross-references]
- PubChem: 6839
